Automatic matches of the figure's words to Homo sapiens gene names (unchecked): LINC00858, PCNP, STAT3

Caption: LINC00858 can recruit the transcription factor RAD21, which in turn binds to the PCNP promoter to promote PCNP transcription and expression, thereby activating the STAT3/5 signaling pathway, promoting the proliferation, migration, and invasion of colon cancer cells, inhibiting their apoptosis, and ultimately promoting colon cancer progression.
Paper: LINC00858 promotes colon cancer progression through activation of STAT3/5 signaling by recruiting transcription factor RAD21 to upregulate PCNP. Ting Xu, et al. Cell Death Discov. 2022;8:228. PMC9038718, F7
Pathway figure: Mechanism by which LINC00858 affects colon cancer
